# POU2F1
Type: protein
Organism: Homo sapiens
Identifier: P14859
Protein name: POU domain, class 2, transcription factor 1

Targets:
POU2F1 increases the expression of GFI1B by transcriptional regulation (indirect). PMID 19965638
POU2F1 increases the expression of HOXD10 by transcriptional regulation (indirect). PMID 25301728
POU2F1 increases the expression of HOXD11 by transcriptional regulation (indirect). PMID 25301728
POU2F1 increases the expression of MYH1 by transcriptional regulation. PMID 15728583
POU2F1 increases the expression of MYH10 by transcriptional regulation. PMID 15728583
POU2F1 increases the expression of MYH2 by transcriptional regulation. PMID 15728583
POU2F1 increases the expression of SNAI2 by transcriptional regulation (indirect). PMID 23836662
POU2F1 increases the expression of TWIST1 by transcriptional regulation (indirect). PMID 23836662
POU2F1 represses the expression of IL4 by transcriptional regulation (indirect). PMID 11781715